Curated lipid reactions of one Homo sapiens enzyme (SwissLipids):

1. estrone + O2 + reduced-[NADPH--hemoprotein reductase] => H2O + 16alpha-hydroxyestrone + oxidized-[NADPH--hemoprotein reductase] + H+ (RHEA:47205)
2. O2 + estrone + reduced-[NADPH--hemoprotein reductase] => 2-hydroxyestrone + H2O + H+ + oxidized-[NADPH--hemoprotein reductase] (RHEA:47209)
3. 17beta-estradiol + O2 + reduced-[NADPH--hemoprotein reductase] => H2O + 2-hydroxy-17beta-estradiol + oxidized-[NADPH--hemoprotein reductase] + H+ (RHEA:47213)
4. O2 + 17beta-estradiol + reduced-[NADPH--hemoprotein reductase] => H2O + 6beta-hydroxyestradiol-17beta + oxidized-[NADPH--hemoprotein reductase] + H+ (RHEA:47217)
5. 3β-hydroxyandrost-5-en-17-one + O2 + reduced [NADPH—hemoprotein reductase] => 3β,16α-dihydroxy-androst-5-en-17-one + H2O + H+ + oxidized [NADPH—hemoprotein reductase] (RHEA:47221)
6. 3β-sulfooxy-androst-5-en-17-one + O2 + reduced [NADPH—hemoprotein reductase] => 3β-sulfooxy-16α-hydroxy-androst-5-en-17-one + H+ + H2O + oxidized [NADPH—hemoprotein reductase] (RHEA:47225)
7. O2 + testosterone + reduced-[NADPH--hemoprotein reductase] => 6beta-hydroxytestosterone + H2O + H+ + oxidized-[NADPH--hemoprotein reductase] (RHEA:46297)
8. all-trans-retinoate + O2 + reduced [NADPH—hemoprotein reductase] => all-trans-4-hydroxyretinoate + H+ + H2O + oxidized [NADPH—hemoprotein reductase] (RHEA:51985)
9. 1 all-trans-retinoate + 1 O2 + 1 FMNH2 => 1 all-trans-18-hydroxyretinoate + 1 FMN + 1 H2O + 1 H+ (RHEA:55857)

This is CYP3A7 (Cytochrome P450 3A7, P24462), Homo sapiens.